KLK10: innate immunity interactions
Curated in InnateDB. Organism: Homo sapiens.

- ZSCAN20 interacts with KLK10 (physical association). anti tag coimmunoprecipitation, epithelial cell, embryonic kidney cell line, PMID 26186194